Reaction: L-valine (MNXM199) [side 1] + Na(+) (MNXM27) [side 2] + L-glutamine (MNXM37) [side 2] = L-valine (MNXM199) [side 2] + Na(+) (MNXM27) [side 1] + L-glutamine (MNXM37) [side 1]
Mass and charge balanced. Transport between compartments.
Compounds:
- L-valine (MNXM199; chebi:57762), C5H11NO2, charge 0, SMILES CC(C)[C@H]([NH3+])C(=O)[O-]
- Na(+) (MNXM27; chebi:29101), Na, charge 1, SMILES [Na+]
- L-glutamine (MNXM37; chebi:58359), C5H10N2O3, charge 0, SMILES NC(=O)CC[C@H]([NH3+])C(=O)[O-]

The same reaction in each source database:
- BiGG: L-Glutamine [cytosol] + Sodium [cytosol] + L-Valine [extracellular] = L-Valine [cytosol] + L-Glutamine [extracellular] + Sodium [extracellular]
- VMH: Sodium [extracellular] + L-glutamine [extracellular] + L-valine [cytosol] => Sodium [cytosol] + L-glutamine [cytosol] + L-valine [extracellular]

Names: Y+LAT2 Utilized transport

Source identifiers: BiGG r1713, VMH r1713
MetaNetX MNXR105646
